Organism: Haemophilus influenzae (strain PittGG)

Sub-pathway: CoA from (R)-pantothenate
Step 4 of 5: Phosphopantetheine adenylyltransferase, gene coaD (CGSHiGG_06535), UniProt A5UHE3, EC 2.7.7.3
  (R)-4'-phosphopantetheine + ATP + H(+) = 3'-dephospho-CoA + diphosphate [RHEA:19801]
  Cofactors: Mg(2+)
  Location: Cytoplasm
  Evidence for the pathway: by sequence model

Pathway: coenzyme A biosynthesis (cofactor biosynthesis) in Haemophilus influenzae (strain PittGG).
